Pathway figure: Graphical conclusion
Paper: The Transient Receptor Potential Melastatin 7 Channel Regulates Pancreatic Cancer Cell Invasion through the Hsp90α/uPA/MMP2 pathway. Pierre Rybarczyk, et al. Neoplasia. 2017 Apr;19(4):288-300. PMC5345960, F10

Caption: Graphical conclusion. TRPM7 is involved in basal Mg2+ influx in PDAC cells and secretion of Hsp90α. Hsp90α stabilizes both pro-MMP-2 and uPA/plasmin pathway that in turn enhances extracellular matrix (ECM) degradation and PDAC cell invasiveness.
